(-)-5'-desmethoxy-yatein (cpd33456) in ModelSEED biochemistry

formula C21H22O6, charge 0, mass 370.401; SMILES COc1ccc(C[C@H]2C(=O)OC[C@@H]2Cc2ccc3c(c2)OCO3)cc1OC; InChIKey IYBDDRJHJMFFBB-JKSUJKDBSA-N

Synonyms: (-)-bursehernin; (3R,4R)-4-(1,3-benzodioxol-5-ylmethyl)-3-(3,4-dimethoxybenzyl)dihydrofuran-2(3H)-one; (3R,4R)-4-(2H-1,3-benzodioxol-5-ylmethyl)-3-[(3,4-dimethoxyphenyl)methyl]oxolan-2-one; (3R-trans)-4-(1,3-benzodioxol-5-ylmethyl)-3-[(3,4-dimethoxyphenyl)methyl]dihydro-2(3H)-furanone; (R,R)-4-(1,3-benzodioxol-5-ylmethyl)-3-(3,4-dimethoxybenzyl)dihydrofuran-2(3H)-one; bursehernin

MetaCyc CPD-17599; ChEBI 90893

Formed in:
- S-Adenosyl-L-methionine + ((3R,4R)-4-(2H-1,3-benzodioxol-5-ylmethyl)-3-[(4-hydroxy-3-methoxyphenyl)methyl]oxolan-2-one <=> S-Adenosyl-homocysteine + H+ + (-)-5'-desmethoxy-yatein (rxn47609, EC 2.1.1.323)
Consumed in:
- O2 + Reduced flavin + (-)-5'-desmethoxy-yatein <=> H2O + H+ + Flavin + (-)-5'-demethylyatein (rxn44567, EC 1.14.14.131)
- O2 + (-)-5'-desmethoxy-yatein + reduced [NADPH--hemoprotein reductase] <=> H2O + H+ + (-)-5'-demethylyatein + oxidized [NADPH--hemoprotein reductase] (rxn52736)